One subsystem of Curated model of A. baumannii ATCC 19606 (BioModels MODEL2406250008), a genome-scale metabolic model of Acinetobacter baumannii ATCC 19606 = CIP 70.34 = JCM 6841: 1 reaction and 24 genes.

- (9Z)-Octadecenoic acid + 9 CoA + 8 FAD + 8 NAD+ + ATP => 9 Acetyl-CoA + 8 FADH2 + 8 NADH + AMP + Diphosphate in the cytoplasm. oxidation of octadecenoic acid (EC 6.2.1.3, 1.3.99.-, 1.3.99.3, 1.3.99.13, 4.2.1.17, 1.1.1.35, 2.3.1.16, 2.3.1.9, 1.3.99.7), encoded by PROKKA_00477 and (PROKKA_03590 or PROKKA_02492 or PROKKA_00821) and PROKKA_02218 and (PROKKA_03336 or PROKKA_00914) and (PROKKA_02348 or PROKKA_01590 or PROKKA_03335) and (PROKKA_00996 or PROKKA_00568 or PROKKA_03338 or PROKKA_03672 or PROKKA_03728 or PROKKA_03089 or PROKKA_01638 or PROKKA_02023 or PROKKA_03742 or PROKKA_03721 or PROKKA_03671 or PROKKA_00204 or PROKKA_00821 or PROKKA_00997) and PROKKA_00822.

Genes: PROKKA_00477, PROKKA_03590, PROKKA_02492, PROKKA_00821, PROKKA_02218, PROKKA_03336, PROKKA_00914, PROKKA_02348, PROKKA_01590, PROKKA_03335, PROKKA_00996, PROKKA_00568, PROKKA_03338, PROKKA_03672, PROKKA_03728, PROKKA_03089, PROKKA_01638, PROKKA_02023, PROKKA_03742, PROKKA_03721, PROKKA_03671, PROKKA_00204, PROKKA_00997, PROKKA_00822

Subsystem: Fatty acid metabolism (octadecenoic acid; c18:1)